Osteoarthritis of the knee— biochemical aspect of applied therapies: a review
Osteoarthritis of the knee— biochemical aspect of applied therapies: a review. Anna Horecka, et al. Bosn J Basic Med Sci. 2022 Aug;22(4):488-498. PMC9392978, F6

Biosynthetic pathway of glycosaminoglycans. Chondroitin sulfate, glucosamine sulfate, and hyaluronic acid are the precursors of cartilage matrix.
